MNXR207274: reaction in the MetaNetX namespace

Reaction: hydrogencarbonate (MNXM1094693) [side 1] + S-Glutathionyl-Ethacrynic-Acid (MNXM1372797) [side 1] + prostaglandin B2 (MNXM727777) [side 2] = hydrogencarbonate (MNXM1094693) [side 2] + S-Glutathionyl-Ethacrynic-Acid (MNXM1372797) [side 2] + prostaglandin B2 (MNXM727777) [side 1]
Mass and charge balanced. Transport between compartments.

The same reaction in each source database:
- VMH r2268: Bicarbonate [cytosol] + S-Glutathionyl-Ethacrynic-Acid [cytosol] + prostaglandin-b2 [extracellular] => Bicarbonate [extracellular] + S-Glutathionyl-Ethacrynic-Acid [extracellular] + prostaglandin-b2 [cytosol]
